2-amino-3,8-dimethylimidazo(4,5-f)quinoxaline
Callithrix jacchus, Comparative Toxicogenomics Database, MeSH C036990

Interactions in context:
- CYP1A2 protein results in increased metabolism of and results in increased activity of 2-amino-3,8-dimethylimidazo(4,5-f)quinoxaline (PMID 9364010)
